EC 3.4.14.5: dipeptidyl-peptidase IV (BRENDA) (part 18 of 33)
Reaction: release of an N-terminal dipeptide, Xaa-Yaa-/-Zaa-, from a polypeptide, preferentially when Yaa is Pro, provided Zaa is neither Pro nor hydroxyproline
Variants in Homo sapiens: N520A (site-directed mutagenesis, glycosylation site mutant, unaltered dimerization compared to the wild-type, slightly increased binding to adenosine deaminase of the mutant if expressed in Sf9 cells) [Aertgeerts 2004a]; N520A (kcat/Km for mutant enzyme expressed in Sf9 insect cells is 68% of wild-type value for the substrate Ala-Pro-7-amido-4-trifluoromethylcoumarin and 80% of wild-type value for the substrate Gly-Pro-4-nitroanilide) [Aertgeerts 2004a]; N685A (site-directed mutagenesis, glycosylation site mutant, unaltered dimerization compared to the wild-type, slightly decreased binding to adenosine deaminase of the mutant if expressed in Hi5 cells) [Aertgeerts 2004a]; N685A (kcat/Km for mutant enzyme expressed in Sf9 insect cells is 110% of wild-type value for the substrate Ala-Pro-7-amido-4-trifluoromethylcoumarin and 120% of wild-type value for the substrate Gly-Pro-4-nitroanilide) [Aertgeerts 2004a]; N85A (site-directed mutagenesis, glycosylation site mutant, unaltered dimerization compared to the wild-type, slightly increased binding to adenosine deaminase of the mutant if expressed in Sf9 cells, increased activity if expressed in Hi5 cells, slightlyreduced activity if expressed in Sf9 cells) [Aertgeerts 2004a]; N85A (kcat/Km for mutant enzyme expressed in Sf9 insect cells is 85% of wild-type value for the substrate Ala-Pro-7-amido-4-trifluoromethylcoumarin and 92% of wild-type value for the substrate Gly-Pro-4-nitroanilide) [Aertgeerts 2004a]; N92A (site-directed mutagenesis, glycosylation site mutant, unaltered dimerization compared to the wild-type, slightly increased activity if expressed in Hi5 cells, unaltered activity if expressed in Sf9 cells) [Aertgeerts 2004a]; N92A (kcat/Km for mutant enzyme expressed in Sf9 insect cells is identical to of wild-type value for the substrate Ala-Pro-7-amido-4-trifluoromethylcoumarin and 110% of wild-type value for the substrate Gly-Pro-4-nitroanilide) [Aertgeerts 2004a]; D708A (mutant enzyme shows less than 1% of wild-type activity) [Bjelke 2004]; H740L (mutant enzyme shows less than 1% of wild-type activity) [Bjelke 2004]; S630A (mutant enzyme shows less than 1% of wild-type activity) [Bjelke 2004]; Y547F (mutant enzyme shows less than 1% of wild-type activity, kcat/Km is 1523fold lower than wild-type value) [Bjelke 2004]; F713A (mutation disrupts dimeric DPP-IV into monomers. kcat/Km for Gly-Pro-p-nitroaniline is 27fold lower wild-type value) [Chien 2006]; F730A (mutant enzyme is a mixture of monomers and dimers. With the dimeric mutant enzyme the kcat/Km for Gly-Pro-p-nitroaniline is 1.9fold lower than wild-type value. With the monomeric mutant enzyme the kcat/Km for Gly-Pro-p-nitroaniline is 241fold lower than wild-type value) [Chien 2006]
Variants in Homo sapiens: V724A (mutant enzyme remains largely dimeric. With the dimeric mutant enzyme the kcat/Km for Gly-Pro-p-nitroaniline is 1.8fold lower than wild-type value. With the monomeric mutant enzyme the kcat/Km for Gly-Pro-p-nitroaniline is 138fold lower than wild-type value) [Chien 2006]; W734A (mutation disrupts dimeric DPP-IV into monomers with a small fraction of dimers. With the monomeric mutant enzyme the kcat/Km for Gly-Pro-p-nitroaniline is 322fold lower than wild-type value) [Chien 2006]; Y735A (mutation disrupts dimeric DPP-IV into monomers. With the monomeric mutant enzyme the kcat/Km for Gly-Pro-p-nitroaniline is 1612fold lower than wild-type value) [Chien 2006]; F822A (the DPP8 mutation abolishes the enzymatic activity without disrupting its quaternary structure) [Tang 2009]; F842A (the DPP9 mutation abolishes the enzymatic activity without disrupting its quaternary structure) [Tang 2009]
Subunits in Homo sapiens: dimer (2 * 130000, SDS-PAGE) [Caporale 1985]; x * 125000 + x * 135000, SDS-PAGE [Saison 1983]; x * 120000, SDS-PAGE [Püschel 1982]; dimer [Püschel 1982, Oefner 2003]; dimer (2 * 116000, SDS-PAGE) [Kojima 1980]; dimer (2 * 100000, SDS-PAGE) [Shibuya-Saruta 1996]; x * 110000, serum enzyme, SDS-PAGE [Iwaki-Egawa 1998]; x * 143000, SDS-PAGE [De Meester 1992]; dimer (2 * 110000-130000, SDS-PAGE) [Chikuma 1990]; structure model of the C-terminal catalytically active region [Brandt 2000]; dimer (2 * 103600, recombinant soluble enzyme, MALDI-TOF mass spectrometry) [Baer 2003]; enzyme possesses a unique eight-bladed beta-propeller fold [Hiramatsu 2003b]; x * 110000, enzyme from serum and seminal plasma, SDS-PAGE [Durinx 2000]; dimer (homodimer, crystal structure) [Rasmussen 2003]; the catalytic site is located in a large cavity formed between the alpha/beta-hydrolase domain and an eight-bladed beta-propeller domain [Rasmussen 2003]; dimer (2 * 95000, SDS-PAGE) [Aertgeerts 2004a]; dimer (homodimer, crystal structure, not affected by glycosylation state, domain structure, overview) [Aertgeerts 2004b]; dimer (homodimer, structure and function of the 2 enzyme domains: the catayltic domain, with a alpha/beta hydrolase fold, and the propeller domain, with a 8fold repeat of a four-strand beta sheet motif) [Thoma 2003]; dimer (hydrophobic residues F713, W734, and Y735 are essential for DPP-IV dimerization. Monomeric DPP-IV has residual activity left, ranging from 1/30 to 1/1600 of the dimeric forms. The affinity of these DPP-IV monomers for adenosine deaminase is not significantly altered, compared to that of dimeric DPP-IV) [Chien 2006]; homodimer (2 * 95000, SDS-PAGE) [Tang 2009]; homodimer (2 * 100000, DPP-IV is catalytically active as a dimer) [Pei 2008]; homodimer (2 * 110000, calculated from amino acid sequence) [Kotackova 2009]; x * 104400, mass spectrometry, x * 110000, SDS-PAGE [Zhu 2013]
Molecular weight in Homo sapiens: 130000 Da (2 * 130000, SDS-PAGE) [Caporale 1985]; 265000 Da (gel filtration) [Caporale 1985]; 125000 Da (x * 125000 + x * 135000, SDS-PAGE) [Saison 1983]; 135000 Da (x * 125000 + x * 135000, SDS-PAGE) [Saison 1983]; 400000 Da (gel filtration) [Saison 1983]; 120000 Da (x * 120000, SDS-PAGE) [Püschel 1982]; 200000 Da (above, gel filtration) [Püschel 1982]; 116000 Da (2 * 116000, SDS-PAGE) [Kojima 1980]; 225000 Da (gel filtration) [Kojima 1980]; 100000 Da (2 * 100000, SDS-PAGE) [Shibuya-Saruta 1996]; 230000-250000 Da (gel filtration) [Shibuya-Saruta 1996]; 110000 Da (x * 110000, serum enzyme, SDS-PAGE) [Iwaki-Egawa 1998]; 143000 Da (x * 143000, SDS-PAGE) [De Meester 1992]; 264000 Da (gel filtration) [De Meester 1992]; 280000 Da (gel filtration) [Chikuma 1990]; 200000 Da (recombinant extracellular domain, gel filtration) [Oefner 2003]; 103600 Da (2 * 103600, recombinant soluble enzyme, MALDI-TOF mass spectrometry) [Baer 2003]; 210000 Da (about, recombinant soluble enzyme, gel filtration) [Baer 2003]; 110000 Da (x * 110000, enzyme from serum and seminal plasma, SDS-PAGE) [Durinx 2000]; 84400 Da (non-glycosylated enzyme, calculated from amino acid sequence) [Rasmussen 2003]; 93500 Da (recombinant soluble enzyme, MALDI mass spectrometry) [Rasmussen 2003]; 95000 Da (2 * 95000, SDS-PAGE) [Aertgeerts 2004a, Tang 2009]; 220000 Da (gel filtration) [Aertgeerts 2004a]; 189000 Da (gel filtration) [Tang 2009]; 120000 Da (SDS-PAGE) [Hu 2009]; 100000 Da (2 * 100000, DPP-IV is catalytically active as a dimer) [Pei 2008]; 110000 Da (2 * 110000, calculated from amino acid sequence) [Kotackova 2009]; 240000 Da (gel filtration) [Kotackova 2009]; 104400 Da (x * 104400, mass spectrometry, x * 110000, SDS-PAGE) [Zhu 2013]; 110000 Da (x * 104400, mass spectrometry, x * 110000, SDS-PAGE) [Zhu 2013]
pH optimum in Homo sapiens: 8.5 (hydrolysis of Gly-Pro-2-naphthylamide) [Püschel 1982]; 8.7 [Kojima 1980]; 8.7 (hydrolysis of Gly-Pro-4-methoxy-2-naphthylamide) [De Meester 1992]; 8.7 (hydrolysis of N-tosyl-Gly-L-Pro-7-amido-4-methylcoumarin) [Chikuma 1990]; 7.6 (assay at) [Baer 2003, Kuehn-Wache 2003, Lorey 2003]; acidic pH optimum [Malik 2003]; 8-8.5 [Leiting 2003]; 8 (about) [Durinx 2000]; 7.4 (assay at) [Rasmussen 2003, Aertgeerts 2004a, Aertgeerts 2004b]; 7.8 (assay at) [Thoma 2003]; 7.5-8 [Tang 2009]
pH range in Homo sapiens: 7-9.6 (pH 7.0: about 45% of maximal activity, pH 9.6: about 90% of maximal activity, hydrolysis of Gly-Pro-2-naphthylamide) [Püschel 1982]; the enzyme is essentially inactive at acidic pH [Leiting 2003]; 5-8 (no activity below pH 5.0, optimum at pH 8.0) [Durinx 2000]
Temperature optimum in Homo sapiens: 30 °C (assay at) [Baer 2003, Kuehn-Wache 2003, Lorey 2003]; 37 °C (assay at) [Leiting 2003, Durinx 2000]; 22 °C (assay at room temperature) [Aertgeerts 2004b]; 25 °C (assay at) [Thoma 2003]
pI in Homo sapiens: 5.47 (several isozymes due to heterologous glycosylation, isoelectric focusing) [Baer 2003]
Thermal stability in Homo sapiens: 65 °C (5% remaining activity after 100 min, slightly differing thermal stability for the 3 different purified enzyme forms from serum, seminal plasma and recombinant from K562 cells) [Durinx 2000]; 71 °C (5 min, 50% remaining activity, structural features responsible for the thermal stability) [Thoma 2003]; 7.5-8 °C (the activity decreases above pH 8.0 or below pH 7.5) [Tang 2009]
Storage in Homo sapiens: -70°C, with or without glycerol, less than 10% loss of activity after 2 months [De Meester 1992]; -80°C, purified enzyme, 1 month, no loss of activity [Tang 2009]; 22°C, purified enzyme, 12 h, no loss of activity [Tang 2009]
Crystal structure in Homo sapiens: 20 mg/ml purified soluble extracellular domain apoprotein, glycosidase endo-F treated, in 25 mM Tris, pH 7.5, 100 mM NaCl, 2 mM Tris(2-carboxyethyl)phosphine hydrochloride, i.e. TCEP, 5% glycerol, modified microbatch method, hanging drop vapour diffusion method, from 25% PEG 3350, 200 mM MgCl2, 100 mM HEPES, pH 7.5, complexing with inhibitor 1-[([2-[(5-iodopyridin-2-yl)amino]-ethyl]amino)-acetyl]-2-cyano(S)-pyrrolidine, several days, X-ray diffraction structure determination and analysis at 1.9 A resolution, in cryoprotectant solution containing 25% PEG 3350, 20% 1,6-hexanediol, at 100 K [Oefner 2003]; 20 mg/ml recombinant soluble enzyme, sitting drop vapour diffusion method, 293 K, from 180 mM Gly-NaOh, pH 9.5, with 180 mM sodium acetate and 18% PEG 4000, crystal grow 2 weeks after seeding, X-ray diffraction structure determination and analysis at 2.6 A resolution [Hiramatsu 2003a]; X-ray diffraction strcuture determination at 2.6 A resolution [Hiramatsu 2003b]; recombinant enzyme forms dimers in crystals [Rosenblum 2003]; 40 mg/ml extracellular enzyme region complexed with inhibitor valine-pyrrolidine in 20 mM Tris, pH 8.0, ans 25 mM NaCl, sitting drop vapour diffusion method, mixed with equal volume of reservoir solution containing 0.3 M sodium acetate, 17-18% w/v PEG 4000, 0.1 M Tris, pH 8.0, 2-3 days, X-ray diffraction structure determination and analysis at 2.5 A resolution [Rasmussen 2003]; crystal structure of the free form of DPPIV and of the enzyme in complex with the first 10 residues of the physiological substrate neuropeptide Y (tNPY). The structure of the enzyme/tNPY complex suggests that bioactive peptides utilize the side opening unique to DPPIV to access the active site. Space group of wild-type enzyme and enzyme/tNPY complex is P2(1). The cell dimensions for wild-type enzyme are a = 121.8 A, b = 124,1 A, c = 1445 A, beta = 114.7°. The cell dimensions for the enzyme /tNPY complex are a = b = 122.5 A, c = 145.3 A, beta = 114.9° [Aertgeerts 2004b]; purified recombinant enzyme extracellular domain, wild-type or selenomethionine-form, both free, and the wild-type also complexed with the decapeptide YPSKPDNPGE, corresponding to the first 10 amino acids of neuropeptide Y, 4°C, nanovolume crystallization, over reservoir solution containing 20% PEG monomethyl ester 2000, 100 mM bicine, pH 8.0-8.5, 5 days, X-ray diffraction structure determination and analysis at 2.1-2.3 A resolution, at 100 K using 25% v/v ethylene glycol as a cryoprotectant [Aertgeerts 2004b]
Crystal structure in Homo sapiens: 10 mg/ml purified recombinant soluble enzyme ectodomain, vapour diffusion method, with 20-25% PEG 3350, 0.2 M MgCl2, Tris, pH 8.5, 15% glycerol, flash-frozen crystals for X-ray diffraction structure determination and analysis at 2.1 A resolution, also preparation and study of a mercury derivative [Thoma 2003]; dipeptidyl peptidase IV complex with diprotin A, a slowly hydrolyzed substrate at 2.2 A, space group: P2(1)2(1)2(1), cell dimensions: a = 118.02 A, b * 126.06 A, c = 136.67 A [Hiramatsu 2004]; hanging drop vapor diffusion method, crystallization of apoenzyme, mutant enzyme Y547F and DPP-IV in complex with diisopropyl fluorophosphate. X-ray crystal structurte analysis of the Y547 mutant reveals no overal changes compared with wild-type apoDPP-IV, except the ablation of the hydroxyl group of Tyr547 and a water molecule positioned in close proximity to Tyr547 [Bjelke 2004]; crystal structure of human CD26/dipeptidyl-peptidase IV in complex with bovine adenosine deaminase reveals a highly amphiphilic interface, structure determined at 3.0 A resolution [Weihofen 2004]; crystal structure of apo hDPPIV at 1.9 A resolution, crystal structure of hDPPIV-diprotin B (Val-Pro-Leu) complex at 2.1 A resolution [Hiramatsu 2007]; crystal structure of apo hDPPIV at 1.9 A resolution. Crystal structure of hDPPIV-diprotin B complex at 2.1 A resolution [Hiramatsu 2007]; molecular docking simulaion for compounds ethyl-2-(4-(((S)-1-((S)-2-amino-(4-fluorophenyl)propanoyl)pyrrolidine-2-carboxamido)-methyl)phenoxy)acetate and ethyl-2-(4-(((S)-1-((S)-2-amino-3-(2-fluorophenyl)propanoyl)pyrrolidine-2-carboxamido)-methyl)phenoxy)acetate [Zhang 2012]; in complex with inhibitor N-[(3R)-3-amino-4-(2,4,5-trifluorophenyl)butyl]-6-(trifluoromethyl)-3,4-dihydropyrrolo[1,2-a]pyrazine-2(1H)-carboxamide, to 3.2 A resolution [Zhu 2013]; in complex with inhibitor (3R)-4-[(3R)-3-amino-4-(2,4,5-trifluorophenyl)butanoyl]-3-[(2-methylpropan-2-yl)oxymethyl]piperazin-2-one. The binding of the trifluorophenyl moiety in the S1 pocket and the piperazine-2-one moiety have hydrophobic interactions with Phe357 in the S2 extensive subsite, and the multiple hydrogen bonds made by the (R)-beta-amine group in the S2 pocket and the contacts made by the (R)-tert-butyl group with Arg125 contribute to the high potency of the inhibitor [Lee 2017]
Cloning in Homo sapiens: expression as soluble extracellular enzyme domain [Oefner 2003]; expression in of soluble His-tagged enzyme, which is secreted to the cell culture medium and comprises amino acid residues 39-766, in Spodoptera frugiperda Sf21 cells via baculovirus infection [Hiramatsu 2003a]; overexpression of the soluble His-tagged protein in Pichia pastoris strain X-33 under control of AOX1 promotor, removal of the membrane anchor, residues 1-36, secretion of the recombinant enzyme extracellular part into the cell culture medium and the periplasm [Baer 2003]; expression in insect cells via baculovirus infection as secreted soluble enzyme with Asp29 to the end without any fusion tag [Leiting 2003]; expression in human K562 erythroleukemia cell line, secretion to the medium of the recombinant enzyme [Durinx 2000]; expression of a soluble enzyme form, which comprises amino acid residues 39-766 and is secreted to the medium, in Hi5 insect cells via baculovirus infection [Rasmussen 2003]; expression of a soluble His-tagged wild-type enzyme and glycosylation mutant extracellular domains, which comprises extracellular domain amino acid residues 39-766 and are secreted to the medium, in Trichoplusia ni Hi5 and Spodoptera frugiperda Sf9 insect cells via baculovirus infection [Aertgeerts 2004a]; expression of wild-type enzyme and mutant enzymes in Sf9 insect cells and in Hi5 insect cells [Aertgeerts 2004a]; expression of soluble His-tagged enzyme wild-type and a selenomethionine forms, which comprise extracellular domain amino acid residues 39-766 and are secreted to the medium, in Trichoplusia ni Hi5 insect cells via baculovirus infection [Aertgeerts 2004b]; DNA sequence determination and analysis, expression of enzyme ectodomain, comprising residues 31-766, in Pichia pastoris strain GS115, secretion to the culture medium [Thoma 2003]; DPP9 is expressed in baculovirus-infected Sf9 insect cells [Tang 2009]; expressed in Pichia pastoris strain GS115 [Hu 2009]; expressed using baculovirus [Lee 2008]
Purification in Homo sapiens: recombinant soluble extracellular domain from cell culture supernatant [Oefner 2003]; recombinant His-tagged soluble enzyme from Sf21 insect cell culture supernatant [Hiramatsu 2003a]; recombinant soluble His-tagged extracellular part of the enzyme from Pichia pastoris culture medium, 534fold [Baer 2003]; recombinant enzyme from insect cells, rapidly to homogeneity [Leiting 2003]; native from serum and seminal plasma, recombinant from K562 cell dulture medium [Durinx 2000]; recombinant soluble enzyme from insect cell culture supernatant to homogeneity [Rasmussen 2003]; recombinant soluble His-tagged wild-type and mutant extracellular enzyme domains from insect cell culture supernatant to homogeneity [Aertgeerts 2004a]; recombinant soluble His-tagged wild-type and selenomethionine enzymes from insect cell culture supernatant to homogeneity [Aertgeerts 2004b]; recombinant soluble enzyme ectodomain from Pichia pastoris, to homogeneity [Thoma 2003]; Strep-Tactin resin purification system [Tang 2009]; ammonium sulfate precipitation and Sephacryl S-200 gel filtration [Hu 2009]
Application in Homo sapiens: analysis (surface marker for a subpopulation of human T-lymphocytes) [Mentlein 1984]; analysis (the enzyme is a marker for T lymphocytes) [Schön 1984]; pharmacology (target for development of selective inhibitors for control of the enzyme's biological function) [Hiramatsu 2003b]; medicine (enzyme is a potential target for treatment of metabolic diseases) [Leiting 2003]; medicine (specific inhibition of the enzyme shows efficacy in the treatment of type 2 diabetes) [Rosenblum 2003]; medicine (enzyme is an important target in therapy of cancer) [Busek 2004]; medicine (inhibition of DPP-IV can be an effective approach to treat type 2 diabetes mellitus by potentiating insulin secretion. 6-{2-[2-(5-cyano-4,5-dihydropyrazol-1-yl)-2-oxoethylamino]ethylamino}nicotinonitrile, i.e. KR-62436, could be good lead compound for further development as a new anti-diabetic agent) [Kim 2005]; medicine dipeptidyl peptidase IV inhibitors are a promising new therapeutic approach for the management of type 2 diabetes [Deacon 2006]; medicine (combined action of DP IV and aminopeptidase N inhibitors markedly increases TGF-beta1 production associated with the observed immunosuppressive effects. In vivo, targeting both DP IV and aminopeptidase N leads to a potent treatment of experimental autoimmune encephalomyelitis, an animal model of multiple sclerosis) [Reinhold 2007]; medicine (sitagliptin is a dipeptidyl peptidase IV inhibitor for the treatment of type 2 diabetes. Use of sitagliptin as adjunct therapy to sulfonylureas and metformin. An advantage of sitagliptin use is that it appears to be free from the adverse effects of weight gain and hypoglycemia that are associated with currently available treatments) [Miller 2006]; medicine (DPP-4 inhibitors effectively stimulate insulin secretion, suppress glucagon release, and improve glucose control in patients with type 2 diabetes. These agents are well tolerated and have a low incidence of adverse effects) [Campbell 2007a]; medicine (both sitagliptin and vildagliptin improve metabolic control in type-2 diabetes, both in monotherapy and in combination with metformin and thiazolidinediones. DPP-4 inhibition is safe and well tolerated, the risk of hypoglycaemia is minimal, an DPP-4 inhibition is body-weight neutral. DPP-4 inhibition is suggested to be a first-line treatment of type-2 diabetes, particularly in its early stages in combination with metformin) [Ahren 2007a]; medicine (dipeptidyl peptidase-4 inhibitor is approved in the United States for the treatment of type 2 diabetes. The absolute bioavailability of sitagliptin final market image tablets is approximately 87%. Food does not affect the pharmacokinetics of sitagliptin and therefore can be administered without regard to food generally well tolerated when administered orally or intravenously) [Bergman 2007b]
Application in Homo sapiens: medicine (DPP-IV inhibitors are potentially important therapies in diabetes) [McIntyre 2007]; medicine (sitagliptin is a selective DPP-4 inhibitor that enhances intact incretin levels and improves 24-h glycemic control in patients with type 2 diabetes) [Herman 2007]; medicine (in a 24-week study, sitagliptin 100 mg once daily added to ongoing pioglitazone therapy is effective and well tolerated in these patients with type 2 diabetes who had not achieved adequate glycemic control with pioglitazone alone) [Rosenstock 2006]; medicine (pharmacokinetic and pharmacodynamic assessments of the dipeptidyl peptidase-4 inhibitor PHX1149, double-blind, placebo-controlled, single- and multiple-dose studies in healthy subjects) [OFarrell 2007]; medicine (glucagon-like peptide-1-based therapy is a treatment for type 2 diabetes. It is executed either by GLP-1 mimetics or by dipeptidyl peptidase-IV inhibitors. In type 2 diabetes, the two strategies reduce hemoglobin A1c by 0.6% to 1.1% from baseline levels of 7.7% to 8.5%. They are efficient both in monotherapy and in combination with metformin or thiazolidinediones. Both treatments are well tolerated with low risk of hypoglycemia) [Ahren 2007b]; medicine (co-administration of the dipeptidyl peptidase-4 inhibitor sitagliptin and metformin is well tolerated in patients with type 2 diabetes and does not alter the steady-state pharmacokinetics of either agent) [Herman 2006a]; medicine (the dipeptidyl peptidase-IV inhibitor vildagliptin improves glycemic control in patients with type 2 diabetes by increasing alpha and beta-cell responsiveness to glucose. Co-administration of warfarin (a vitamin K antagonist widely used for long-term prevention of thrombosis) does not alter the pharmacokinetics of vildagliptin) [He 2007b]; medicine (DPP-4 inhibitors are antidiabetogenic drugs, that are effective as monotherapy in patients inadequately controlled with diet and exercise and as add-on therapy in combination with metformin, thiazolidinediones, and insulin. The DPP-4 inhibitors are well tolerated, carry a low risk of producing hypoglycemia, and are weight-neutral) [Pratley 2007]; medicine (oral dipeptidyl peptidase-4 inhibitors may prove valuable in the treatment of diabetes, given their effectiveness in reducing glycated hemoglobin with neutral weight effects and without the adverse events associated with other agents. Dipeptidyl peptidase-4 inhibitors appear to improve islet function and may modify the course of diabetes) [Rosenstock 2007]

References:
[Caporale 1985] Caporale, C.; Fontanella, A.; Petrilli, P.; Pucci, P.; Molinaro, M.F.; Picone, D.; Auricchio, S. Isolation and characterization of dipeptidyl peptidase IV from human meconium. Functional role of beta-casomorphins (1985), FEBS Lett., 184, 273-277.
[Mentlein 1984] Mentlein, R.; Heymann, E.; Scholz, W.; Feller, A.C.; Flad, H.D. Dipeptidyl peptidase IV as a new surface marker for a subpopulation of human T-lymphocytes (1984), Cell. Immunol., 89, 11-19.
[Schön 1984] Schön, E.; Demuth, H.U.; Barth, A.; Ansorge, S. Dipeptidyl peptidase IV of human lymphocytes. Evidence for specific hydrolysis of glycylproline p-nitroanilide in T-lymphocytes (1984), Biochem. J., 223, 255-258.
[Saison 1983] Saison, M.; Verlinden, J.; van Leuven, F.; Cassiman, J.J.; van den Berghe, H. Identification of cell surface dipeptidylpeptidase IV in human fibroblasts (1983), Biochem. J., 216, 177-183.
[Püschel 1982] Püschel, G.; Mentlein, R.; Heymann, E. Isolation and characterization of dipeptidyl peptidase IV from human placenta (1982), Eur. J. Biochem., 126, 359-365.
[Kojima 1980] Kojima, K.; Hama, T.; Kato, T.; Nagatsu, T. Rapid chromatographic purification of dipeptidyl peptidase IV in human submaxillary gland (1980), J. Chromatogr., 189, 233-240.
[Shibuya-Saruta 1996] Shibuya-Saruta, H.; Kasahara, Y.; Hashimoto, Y. Human serum dipeptidyl peptidase IV (DPPIV) and its unique properties (1996), J. Clin. Lab. Anal., 10, 435-440.
[Iwaki-Egawa 1998] Iwaki-Egawa, S.; Watanabe, Y.; Kikuya, Y.; Fujimoto, Y. Dipeptidyl peptidase IV from human serum: purification, characterization, and N-terminal amino acid sequence (1998), J. Biochem., 124, 428-433.
[De Meester 1992] De Meester, I.; Vanhoof, G.; Hendriks, D.; Demuth, H.U.; Yaron, A.; Scharpe, S. Characterization of dipeptidyl peptidase IV (CD26) from human lymphocytes (1992), Clin. Chim. Acta, 210, 23-24.
[Chikuma 1990] Chikuma, T.; Hama, T.; Nagatsu, T.; Kumegawa, M.; Kato, T. Purification and properties of dipeptidyl peptidase IV from human urine (1990), Biol. Chem. Hoppe-Seyler, 371, 325-330.
[Oefner 2003] Oefner, C.; D'Arcy, A.; Mac Sweeney, A.; Pierau, S.; Gardiner, R.; Dale, G.E. High-resolution structure of human apo dipeptidyl peptidase IV/CD26 and its complex with 1-[([2-[(5-iodopyridin-2-yl)amino]-ethyl]amino)-acetyl]-2-cyano-(S)-pyrrol idine (2003), Acta Crystallogr. Sect. D, 59, 1206-1212.
[Hiramatsu 2003a] Hiramatsu, H.; Kyono, K.; Shima, H.; Fukushima, C.; Sugiyama, S.; Inaka, K.; Yamamoto, A.; Shimizu, R. Crystallization and preliminary X-ray study of human dipeptidyl peptidase IV (DPPIV) (2003), Acta Crystallogr. Sect. D, 59, 595-596.
[Brandt 2000] Brandt, W. Development of a tertiary-structure model of the C-terminal domain of DPP IV (2000), Adv. Exp. Med. Biol., 477, 97-101.
[Baer 2003] Baer, J.W.; Gerhartz, B.; Hoffmann, T.; Rosche, F.; Demuth, H.U. Characterisation of human DP IV produced by a Pichia pastoris expression system (2003), Adv. Exp. Med. Biol., 524, 103-108.
[Kuehn-Wache 2003] Kuehn-Wache, K.; Hoffmann, T.; Manhart, S.; Brandt, W.; Demuth, H.U. The specificity of DP IV for natural substrates is peptide structure determined (2003), Adv. Exp. Med. Biol., 524, 57-63.
[Malik 2003] Malik, R.; Busek, P.; Mares, V.; Sevcik, J.; Kleibl, Z.; Sedo, A. Dipeptidyl peptidase-IV activity and/or structure homologues (DASH) in transformed neuroectodermal cells (2003), Adv. Exp. Med. Biol., 524, 95-102.
[Hiramatsu 2003b] Hiramatsu, H.; Kyono, K.; Higashiyama, Y.; Fukushima, C.; Shima, H.; Sugiyama, S.; Inaka, K.; Yamamoto, A.; Shimizu, R. The structure and function of human dipeptidyl peptidase IV, possessing a unique eight-bladed beta-propeller fold (2003), Biochem. Biophys. Res. Commun., 302, 849-854.
[Leiting 2003] Leiting, B.; Pryor, K.D.; Wu, J.K.; Marsilio, F.; Patel, R.A.; Craik, C.S.; Ellman, J.A.; Cummings, R.T.; Thornberry, N.A. Catalytic properties and inhibition of proline-specific dipeptidyl peptidases II, IV and VII (2003), Biochem. J., 371, 525-532.
[Rosenblum 2003] Rosenblum, J.S.; Kozarich, J.W. Prolyl peptidases: a serine protease subfamily with high potential for drug discovery (2003), Curr. Opin. Chem. Biol., 7, 496-504.
[Durinx 2000] Durinx, C.; Lambeir, A.M.; Bosmans, E.; Falmagne, J.B.; Berghmans, R.; Haemers, A.; Scharpe, S.; De Meester, I. Molecular characterization of dipeptidyl peptidase activity in serum. Soluble CD26/dipeptidyl peptidase IV is responsible for the release of X-Pro dipeptides (2000), Eur. J. Biochem., 267, 5608-5613.
[Lorey 2003] Lorey, S.; Stockel-Maschek, A.; Faust, J.; Brandt, W.; Stiebitz, B.; Gorrell, M.D.; Kahne, T.; Mrestani-Klaus, C.; Wrenger, S.; Reinhold, D.; Ansorge, S.; Neubert, K. Different modes of dipeptidyl peptidase IV (CD26) inhibition by oligopeptides derived from the N-terminus of HIV-1 Tat indicate at least two inhibitor binding sites (2003), Eur. J. Biochem., 270, 2147-2156.
[Busek 2004] Busek, P.; Malik, R.; Sedo, A. Dipeptidyl peptidase IV activity and/or structure homologues (DASH) and their substrates in cancer (2004), Int. J. Biochem. Cell Biol., 36, 408-421.
[Rasmussen 2003] Rasmussen, H.B.; Branner, S.; Wiberg, F.C.; Wagtmann, N. Crystal structure of human dipeptidyl peptidase IV/CD26 in complex with a substrate analog (2003), Nat. Struct. Biol., 10, 19-25.
[Aertgeerts 2004a] Aertgeerts, K.; Ye, S.; Shi, L.; Prasad, S.G.; Witmer, D.; Chi, E.; Sang, B.C.; Wijnands, R.A.; Webb, D.R.; Swanson, R.V. N-linked glycosylation of dipeptidyl peptidase IV (CD26): effects on enzyme activity, homodimer formation, and adenosine deaminase binding (2004), Protein Sci., 13, 145-154.
[Aertgeerts 2004b] Aertgeerts, K.; Ye, S.; Tennant, M.G.; Kraus, M.L.; Rogers, J.; Sang, B.C.; Skene, R.J.; Webb, D.R.; Prasad, G.S. Crystal structure of human dipeptidyl peptidase IV in complex with a decapeptide reveals details on substrate specificity and tetrahedral intermediate formation (2004), Protein Sci., 13, 412-421.
[Thoma 2003] Thoma, R.; Loffler, B.; Stihle, M.; Huber, W.; Ruf, A.; Hennig, M. Structural basis of proline-specific exopeptidase activity as observed in human dipeptidyl peptidase-IV (2003), Structure, 11, 947-959.
[Hiramatsu 2004] Hiramatsu, H.; Yamamoto, A.; Kyono, K.; Higashiyama, Y.; Fukushima, C.; Shima, H.; Sugiyama, S.; Inaka, K.; Shimizu, R. The crystal structure of human dipeptidyl peptidase IV (DPPIV) complex with diprotin A (2004), Biol. Chem., 385, 561-564.
[Kim 2005] Kim, K.R.; Rhee, S.D.; Kim, H.Y.; Jung, W.H.; Yang, S.D.; Kim, S.S.; Ahn, J.H.; Cheon, H.G. KR-62436, 6-{2-[2-(5-cyano-4,5-dihydropyrazol-1-yl)-2-oxoethylamino]ethylamino}nicotinonitrile, is a novel dipeptidyl peptidase-IV (DPP-IV) inhibitor with anti-hyperglycemic activity (2005), Eur. J. Pharmacol., 518, 63-70.
[Deacon 2006] Deacon, C.F.; Holst, J.J. Dipeptidyl peptidase IV inhibitors: a promising new therapeutic approach for the management of type 2 diabetes (2006), Int. J. Biochem. Cell Biol., 38, 831-844.
[Bjelke 2004] Bjelke, J.R.; Christensen, J.; Branner, S.; Wagtmann, N.; Olsen, C.; Kanstrup, A.B.; Rasmussen, H.B. Tyrosine 547 constitutes an essential part of the catalytic mechanism of dipeptidyl peptidase IV (2004), J. Biol. Chem., 279, 34691-34697.
[Weihofen 2004] Weihofen, W.A.; Liu, J.; Reutter, W.; Saenger, W.; Fan, H. Crystal structure of CD26/dipeptidyl-peptidase IV in complex with adenosine deaminase reveals a highly amphiphilic interface (2004), J. Biol. Chem., 279, 43330-43335.
[Hiramatsu 2007] Hiramatsu, H.; Kyono, K.; Yamamoto, A.; Saeki, K.; Shima, H.; Sugiyama, S.; Inaka, K.; Shimizu, R. Crystal structures of human dipeptidyl peptidase IV in its apo and diprotin B-complexed forms (2007), Acta Biochim. Biophys. Sin., 39, 335-343.
[Reinhold 2007] Reinhold, D.; Biton, A.; Goihl, A.; Pieper, S.; Lendeckel, U.; Faust, J.; Neubert, K.; Bank, U.; Taeger, M.; Ansorge, S.; Brocke, S. Dual inhibition of dipeptidyl peptidase IV and aminopeptidase N suppresses inflammatory immune responses (2007), Ann. N. Y. Acad. Sci., 1110, 402-409.
[Miller 2006] Miller, S.; St Onge, E.L. Sitagliptin: a dipeptidyl peptidase IV inhibitor for the treatment of type 2 diabetes (2006), Ann. Pharmacother., 40, 1336-1343.
[Campbell 2007a] Campbell, R.K. Rationale for dipeptidyl peptidase 4 inhibitors: a new class of oral agents for the treatment of type 2 diabetes mellitus (2007), Ann. Pharmacother., 41, 51-60.
[Ahren 2007a] Ahren, B. DPP-4 inhibitors (2007), Best Pract. Res. Clin. Endocrinol. Metab., 21, 517-533.
[Chien 2006] Chien, C.; Tsai, C.; Lin, C.; Chou, C.; Chen, X. Identification of hydrophobic residues critical for DPP-IV dimerization (2006), Biochemistry, 45, 7006-7012.
[Bergman 2007b] Bergman, A.; Ebel, D.; Liu, F.; Stone, J.; Wang, A.; Zeng, W.; Chen, L.; Dilzer, S.; Lasseter, K.; Herman, G.; Wagner, J.; Krishna, R. Absolute bioavailability of sitagliptin, an oral dipeptidyl peptidase-4 inhibitor, in healthy volunteers (2007), Biopharm. Drug Dispos., 28, 315-322.
[McIntyre 2007] McIntyre, H.F.; Grant, P. Dipeptidyl peptidase-IV inhibitors: fixing type 2 diabetes? (2007), Br. J. Hosp. Med. (Lond. ), 68, 599-602.
[Herman 2007] Herman, G.A.; Stein, P.P.; Thornberry, N.A.; Wagner, J.A. Dipeptidyl peptidase-4 inhibitors for the treatment of type 2 diabetes: focus on sitagliptin (2007), Clin. Pharmacol. Ther., 81, 761-767.
[Rosenstock 2006] Rosenstock, J.; Brazg, R.; Andryuk, P.J.; Lu, K.; Stein, P.; Stein, P. Efficacy and safety of the dipeptidyl peptidase-4 inhibitor sitagliptin added to ongoing pioglitazone therapy in patients with type 2 diabetes: a 24-week, multicenter, randomized, double-blind, placebo-controlled, parallel-group study (2006), Clin. Ther., 28, 1556-1568.
[OFarrell 2007] OFarrell, A.M.; van Vliet, A.; Abou Farha, K.; Cherrington, J.M.; Campbell, D.A.; Li, X.; Hanway, D.; Li, J.; Guler, H.P. Pharmacokinetic and pharmacodynamic assessments of the dipeptidyl peptidase-4 inhibitor PHX1149: double-blind, placebo-controlled, single- and multiple-dose studies in healthy subjects (2007), Clin. Ther., 29, 1692-1705.
[Ahren 2007b] Ahren, B. GLP-1-based therapy of type 2 diabetes: GLP-1 mimetics and DPP-IV inhibitors (2007), Curr. Diab. Rep., 7, 340-347.
[Herman 2006a] Herman, G.A.; Bergman, A.; Yi, B.; Kipnes, M.; Kipnes, M. Tolerability and pharmacokinetics of metformin and the dipeptidyl peptidase-4 inhibitor sitagliptin when co-administered in patients with type 2 diabetes (2006), Curr. Med. Res. Opin., 22, 1939-1947.
[He 2007b] He, Y.L.; Sabo, R.; Riviere, G.J.; Sunkara, G.; Leon, S.; Ligueros-Saylan, M.; Rosenberg, M.; Dole, W.P.; Howard, D. Effect of the novel oral dipeptidyl peptidase IV inhibitor vildagliptin on the pharmacokinetics and pharmacodynamics of warfarin in healthy subjects (2007), Curr. Med. Res. Opin., 23, 1131-1138.
[Pratley 2007] Pratley, R.E.; Salsali, A. Inhibition of DPP-4: a new therapeutic approach for the treatment of type 2 diabetes (2007), Curr. Med. Res. Opin., 23, 919-931.
[Rosenstock 2007] Rosenstock, J.; Zinman, B. Dipeptidyl peptidase-4 inhibitors and the management of type 2 diabetes mellitus (2007), Curr. Opin. Endocrinol. Diabetes Obes., 14, 98-107.
[Tang 2009] Tang, H.K.; Tang, H.Y.; Hsu, S.C.; Chu, Y.R.; Chien, C.H.; Shu, C.H.; Chen, X. Biochemical properties and expression profile of human prolyl dipeptidase DPP9 (2009), Arch. Biochem. Biophys., 485, 120-127.
[Hu 2009] Hu, C.X.; Huang, H.; Zhang, L.; Huang, Y.; Shen, Z.F.; Cheng, K.D.; Du, G.H.; Zhu, P. A new screening method based on yeast-expressed human dipeptidyl peptidase IV and discovery of novel inhibitors (2009), Biotechnol. Lett., 31, 979-984.
[Pei 2008] Pei, Z. From the bench to the bedside: dipeptidyl peptidase IV inhibitors, a new class of oral antihyperglycemic agents (2008), Curr. Opin. Drug Discov. Devel., 11, 512-532.
[Lee 2008] Lee, B.; Shi, L.; Kassel, D.B.; Asakawa, T.; Takeuchi, K.; Christopher, R.J. Pharmacokinetic, pharmacodynamic, and efficacy profiles of alogliptin, a novel inhibitor of dipeptidyl peptidase-4, in rats, dogs, and monkeys (2008), Eur. J. Pharmacol., 589, 306-314.
[Kotackova 2009] Kotackova, L.; Balaziova, E.; Sedo, A. Expression pattern of dipeptidyl peptidase IV activity and/or structure homologues in cancer (2009), Folia Biol. (Praha), 55, 77-84.
[Zhang 2012] Zhang, X.; Wang, J.; Su, M.; Li, Z.; Li, J.; Li, J.; Liu, H. Discovering novel alpha-aminoacyl-containing proline derivatives with potent and selective inhibitory activity against dipeptidyl peptidase IV: design, synthesis, biological evaluation, and molecular modeling (2012), Chem. Biol. Drug Des., 80, 843-852.
[Zhu 2013] Zhu, L.; Li, Y.; Qiu, L.; Su, M.; Wang, X.; Xia, C.; Qu, Y.; Li, J.; Li, J.; Xiong, B.; Shen, J. Design and synthesis of 4-(2,4,5-trifluorophenyl)butane-1,3-diamines as dipeptidyl peptidase IV inhibitors (2013), ChemMedChem, 8, 1104-1116.
[Lee 2017] Lee, H.K.; Kim, M.K.; Kim, H.D.; Kim, H.J.; Kim, J.W.; Lee, J.O.; Kim, C.W.; Kim, E.E. Unique binding mode of evogliptin with human dipeptidyl peptidase IV (2017), Biochem. Biophys. Res. Commun., 494, 452-459 .